Organism: Homo sapiens

Complexes listed under this subunit:
- [this subunit] x2 [PDB; PDB:2pin, PDB:3d57, PDB:1n46, PDB:1bsx]

Subunit: THRB